deacetylcephalosporin C biosynthesis

Organisms with evidence: Acremonium chrysogenum, Amycolatopsis lactamdurans, Streptomyces clavuligerus
Source: MetaCyc
The source copy stores no step order; order and directions below are inferred from shared metabolites.

Identifier: PWY-5631
Pathway class: Antibiotic Biosynthesis
Part of: superpathway of penicillin, cephalosporin and cephamycin biosynthesis
Expected taxonomic range: Fungi; Bacteria
Key reactions: deacetoxycephalosporin C hydroxylase
References: PMID 9729600, 12867450, 16322742, 12195735, 12749845

Summary:
General Background

Antibiotics are secondary metabolites, a diverse group of chemicals that are produced by a few common biosynthetic pathways. Naturally occurring β-lactam antibiotics contain the β-lactam ring and are classified into five groups according to their chemical structure: penams (e.g. penicillins), ceph-3-ems (e.g. cephalosporins, cephamycins), clavams (e.g. clavulanate), carbapenems (e.g. (5R)-carbapen-2-em-3-carboxylate, thienamycins) and monolactams (e.g. nocardicins, monobactams). Penams are only produced by filamentous fungi. Ceph-3-ems are produced by both filamentous fungi and bacteria, while the remaining three classes of beta-lactams are produced by bacteria. Reviewed in [PMID 16322742] and [PMID 9729600].

Penicillins, cephalosporins and cephamycins are produced by different organisms from branches of a common pathway. The pathway branches at isopenicillin N to form penicillins and branches again at deacetylcephalosporin to form cephalosporins and cephamycins (see superpathway of penicillin, cephalosporin and cephamycin biosynthesis).

The pathways for biosynthesis of the bicyclic carbapenem and clavam antibiotics see (5R)-carbapenem carboxylate biosynthesis and clavulanate biosynthesis) differ from the classic β-lactam pathway (see superpathway of penicillin, cephalosporin and cephamycin biosynthesis). The pathway for nocardicin A biosynthesis is also different, but it has only been partially elucidated and the order of some known reactions is unclear. However, some of the enzymes of nocardicin A biosynthesis have been purified and characterized (see enzymes AdoMet:nocardicin 3-amino-3-carboxypropyltransferase and nocardicin C-9'-epimerase).

The antibacterial mechanism of action of β-lactam antibiotics involves inhibition of the transpeptidation reaction during bacterial peptidoglycan biosynthesis, which leads to cell lysis. This reaction is catalyzed by class A and class B penecillin binding proteins. It is specifically inhibited by penicillin and other β-lactam antibiotics via formation of a covalent complex with the active serine of the transpeptidation domain of penicillin binding proteins. This prevents crosslinking and weakens the peptidoglycan polymer (in [PMID 12867450]). See pathways peptidoglycan biosynthesis I (meso-diaminopimelate containing) and peptidoglycan biosynthesis II (staphylococci). Bacterial resistance to β-lactam antibiotics can involve alterations in penicillin binding proteins, reduced antibiotic permeation across the membrane, or the production of β-lactamase enzymes (in [PMID 12195735]). See enzymes β-lactamase; penicillin resistance, PSE-4 β-lactamase and carbapenemase.

About This Pathway

Deacetylcephalosporin C is a branch point in the pathway that leads not only to cephalosporins, but also to bacterial cephamycins (as shown in the pathway links). The first two reactions in the cephalosporin C biosynthesis pathway that produce isopenicillin N are shared with penicillin and cephamycin biosynthesis (shown in the pathway link). The next reaction is the first committed step in cephalosporin and cephamycin biosynthesis in which the L-α-aminoadipate side chain in isopenicillin N is isomerized to the D enantiomer, producing penicillin N. In subsequent steps the penam thiazolidine ring is oxidatively opened and expanded to a six-membered dihydrothiazine ring characteristic of ceph-3-ems. In Acremonium chrysogenum these two reactions are catalyzed by a single enzyme. As shown in the pathway link, acetylation of deacetylcephalosporin C produces cephalosporin C. Other cephalosporins are produced by bacteria such as Streptomyces clavuligerus. Reviewed in [PMID 9729600] and [PMID 12749845]

Steps:
1. isopenicillin N <=> penicillin N (EC 5.1.1.17; 5.1.1.17-RXN)
   enzyme: isopenicillin N epimerase [Streptomyces clavuligerus], encoded by cefD (P18549); activated by 2-mercaptoethanol, N-acetyl-L-cysteine, L-dithiothreitol; inhibited by iodoacetamide, phenylglyoxal, N-ethylmaleimide, p-chloromercuribenzoate, isoniazid, FAD, iproniazid, D-cycloserine, hydroxylamine
   enzyme: isopenicillin N epimerase, gene not recorded; cofactors: pyridoxal 5'-phosphate; inhibited by Fe2+, Cu2+, Zn2+, Hg2+, N-ethylmaleimide, p-chloromercuribenzoate, ammonium sulfate, iodide, iodoacetamide, bromide
   enzyme: isopenicillin N epimerase [Amycolatopsis lactamdurans], encoded by cefD
2. penicillin N + 2-oxoglutarate + oxygen => deacetoxycephalosporin C + succinate + CO2 + H2O (EC 1.14.20.1; 1.14.20.1-RXN)
   enzyme: deacetoxycephalosporin C synthase [Acremonium chrysogenum], encoded by cefEF (P11935); cofactors: oxygen, 2-oxoglutarate, Fe2+; activated by ATP, L-dithiothreitol, L-ascorbate; inhibited by o-phenanthroline, N-ethylmaleimide, 5,5'-dithio-bis-2-nitrobenzoate, Co2+, p-hydroxymercuribenzoate, EDTA, 4,7-diphenyl-1,10-phenanthroline, Mn2+, Zn2+
   enzyme: deacetoxycephalosporin C synthase [Streptomyces clavuligerus], encoded by cefE (P18548); cofactors: 2-oxoglutarate, Fe2+, oxygen; activated by L-dithiothreitol, L-ascorbate; inhibited by p-hydroxymercuribenzoate, o-phenanthroline, N-ethylmaleimide, EDTA, penicillin V, 5,5'-dithio-bis-2-nitrobenzoate, penicillin G, 3-exomethylenecephalosporin-C (competitive)
3. deacetoxycephalosporin C + 2-oxoglutarate + oxygen => deacetylcephalosporin C + succinate + CO2 (EC 1.14.11.26; 1.14.11.26-RXN)
   enzyme: deacetoxycephalosporin C hydroxylase [Acremonium chrysogenum], encoded by cefEF (P11935); cofactors: 2-oxoglutarate, Fe2+, oxygen; activated by ATP, L-ascorbate, L-dithiothreitol; inhibited by Cu2+, o-phenanthroline, Mn2+, EDTA, p-hydroxymercuribenzoate, Co2+, Zn2+, 5,5'-dithio-bis-2-nitrobenzoate
   enzyme: deacetoxycephalosporin C hydroxylase [Streptomyces clavuligerus], encoded by cefF (P42220); cofactors: Fe2+, 2-oxoglutarate, oxygen; activated by glutathione, L-dithiothreitol, ATP; inhibited by o-phenanthroline, penicillin N (competitive), p-hydroxymercuribenzoate, 5,5'-dithio-bis-2-nitrobenzoate, iodoacetate, Zn2+, Ni2+, N-ethylmaleimide, Mn2+, EDTA, Co2+

Genes (4): cefD, cefEF, cefE, cefF
